Pathway figure: Novel De Novo NFKBIA Missense Mutation Associated to Ectodermal Dysplasia with Dysgammaglobulinemia
Paper: A Novel De Novo NFKBIA Missense Mutation Associated to Ectodermal Dysplasia with Dysgammaglobulinemia. Chai Teng Chear, et al. Genes (Basel). 2022 Oct;13(10):1900. PMC9602067, F4
Candidate Homo sapiens genes, from OCR of the figure and alias matching: BCR, EDAR, CD40
Candidate Mus musculus genes, from OCR of the figure and alias matching: Bcr, Edar, Cd40

Caption: Schematic diagram illustrating the nuclear factor kappa B (NF-κB) signaling pathway mediated by the NF-κB inhibitor α (IκBα) protein. (a) The constitutive NF-κB activation is mediated by the degradation of the IκBα protein. (b) The mutant Ser32Cys IκBα protein (star symbol) is speculated to exhibit changes in the post-translational modifications. The loss of phosphorylation site at residue 32 and introduction of a new sumoylation site at residue 38 may facilitate the nuclear transport of NF-κB to the cytoplasm, resulting in the inhibition of NF-κB activation. TLR, toll-like receptor; IL1R, interleukin-1 receptor; BCR, B cell receptor; TNFR, tumor necrosis factor receptor; EDAR, ectodysplasin A receptor; NEMO, NF-κB essential modulator; IKKα, IkappaB kinase α subunit; IKKβ, IkappaB kinase β subunit; NF-κB, nuclear factor kappa B; IκBα, NF-κB inhibitor α. Created with BioRender.com, accessed on 30 July 2022.
